Organism: Thermococcus sibiricus (strain DSM 12597 / MM 739)

Member: Phosphomevalonate dehydratase small subunit, gene TSIB_1943, UniProt C6A011, EC 4.2.1.182
  (R)-5-phosphomevalonate => (2E)-3-methyl-5-phosphooxypent-2-enoate + H2O [RHEA:78975]
  Function: Component of a hydro-lyase that catalyzes the dehydration of mevalonate 5-phosphate (MVA5P) to form trans-anhydromevalonate 5-phosphate (tAHMP). Involved in the archaeal mevalonate (MVA) pathway, which provides fundamental precursors for isoprenoid biosynthesis, such as isopentenyl diphosphate (IPP) and dimethylallyl diphosphate (DMAPP).
  Evidence for the pathway: by sequence model

Sub-pathway: isopentenyl diphosphate from (R)-mevalonate
Step 1 of 3: Mevalonate kinase, gene mvk (TSIB_1226), UniProt C6A3T5, EC 2.7.1.36
  (R)-mevalonate + ATP = (R)-5-phosphomevalonate + ADP + H(+) [RHEA:17065]
  Cofactors: Mg(2+)
  Location: Cytoplasm
  Function: Catalyzes the phosphorylation of (R)-mevalonate (MVA) to (R)-mevalonate 5-phosphate (MVAP). Functions in the mevalonate (MVA) pathway leading to isopentenyl diphosphate (IPP), a key precursor for the biosynthesis of isoprenoid compounds such as archaeal membrane lipids.
  Evidence for the pathway: by sequence model

Pathway: isopentenyl diphosphate biosynthesis via mevalonate pathway (isoprenoid biosynthesis) in Thermococcus sibiricus (strain DSM 12597 / MM 739).
